# PTER
Organism: Homo sapiens
Identifier: Q96BW5
Protein name: N-acetyltaurine hydrolase

Regulation collected from pathway and interaction resources:
AR (Androgen receptor) regulates transcription of PTER [HTRIdb; PMID 20610535]

Intercellular roles and location: intracellular